MNXR197504: reaction in the MetaNetX namespace

Reaction: holomycin (MNXM1100409) + H2O2 (MNXM732620) = dithioholomycin (MNXM1368590) + H(+) (MNXM1) + O2 (MNXM735438)
Mass and charge balanced.
EC numbers: 1.8.3.M1

The same reaction in each source database:
- ModelSEED rxn46326: O2 + H+ + dithioholomycin = H2O2 + 6-acetamido-1,2-dithiolo[4,3-b]pyrrol-5(4H)-one
